FOXO1: innate immunity interactions
Curated in InnateDB. Organism: Homo sapiens.

FOXO1 interacts with PDGFRA (transcriptional regulation). chromatin immunoprecipitation assay, epithelial cell, neuroblastoma cell line, PMID 22411791
FOXO1 interacts with YWHAG (physical association). anti tag coimmunoprecipitation, kidney cell line, PMID 11237865; affinity chromatography technology, PMID 11237865
FOXO1 interacts with YWHAZ (physical association). anti tag coimmunoprecipitation, kidney cell line, PMID 11237865; affinity chromatography technology, PMID 11237865
FOXO1 physically interacts with FSHR (physical interaction). anti tag coimmunoprecipitation, kidney cell line, PMID 17030088
Phosphorylation of FOXO1 by AKT1 (phosphorylation reaction; AKT1 as enzyme, FOXO1 as enzyme target). protein kinase assay, kidney cell line, PMID 11237865; in-gel kinase assay, PMID 10358075; protein kinase assay, PMID 10358075
Retn physically interacts with FOXO1 (physical interaction; Retn dna). electrophoretic mobility shift assay, PMID 24291305
TSC2 interacts with FOXO1 (physical association). anti tag coimmunoprecipitation, endothelial cell, umbilical vein endothelial cell line, PMID 17077083; affinity chromatography technology, PMID 17077083
TXNIP interacts with FOXO1 (physical association). chromatin immunoprecipitation assay, hepatocyte, hepatoma cell line, PMID 24112473